Organism: Chloroflexus aurantiacus (strain ATCC 29366 / DSM 635 / J-10-fl)

Sub-pathway: L-leucine from 3-methyl-2-oxobutanoate
Step 2 of 4: 3-isopropylmalate dehydratase small subunit, gene leuD (Caur_0169), UniProt A9WC30, EC 4.2.1.33
  (2R,3S)-3-isopropylmalate = (2S)-2-isopropylmalate [RHEA:32287]
  Function: Catalyzes the isomerization between 2-isopropylmalate and 3-isopropylmalate, via the formation of 2-isopropylmaleate.
  Evidence for the pathway: by sequence model

Pathway: L-leucine biosynthesis (amino-acid biosynthesis) in Chloroflexus aurantiacus (strain ATCC 29366 / DSM 635 / J-10-fl).
